MNXR187258: Cypridina-luciferin 2-monooxygenase

Reaction: CO2 (MNXM13) + hn (MNXM162292) = Cypridina luciferin (MNXM3958) + O2 (MNXM735438)
Not balanced or not checked.
Compounds:
- CO2 (MNXM13; chebi:16526), CO2, charge 0, SMILES O=C=O
- hn (MNXM162292; keggC:C00205)
- Cypridina luciferin (MNXM3958; chebi:58006), C22H28N7O, charge 1, SMILES CC[C@H](C)C1=NC2=C(CCCNC(N)=[NH2+])NC(C3=CNC4=CC=CC=C43)=CN2C1=O
- O2 (MNXM735438; chebi:15379), O2, charge 0, SMILES O=O
EC numbers: 1.13.12.6 (Cypridina-luciferin 2-monooxygenase)

The same reaction in each source database:
- ModelSEED rxn47085: O2 + Cypridina luciferin = CO2 + hn
